EC 1.14.15.5: corticosterone 18-monooxygenase (BRENDA)
Synonyms: corticosterone 18-hydroxylase, corticosterone methyl oxidase, oxygenase, corticosterone 18-mono-
BRENDA pathways: androgen and estrogen metabolism
KEGG pathways: Steroid hormone biosynthesis
MetaCyc pathways: mineralocorticoid biosynthesis

Protein:
- Bos taurus, Cavia porcellus, Ovis aries, Homo sapiens [Raman 1966, Nomoto 1997, Sethupathi 2008]
- CYP11B2 (P19099) (catalyzes a hydroxylation at position C11 of the steroid intermediate deoxycorticosterone yielding corticosterone, reaction of EC 1.14.15.4, followed by a hydroxylation at position C18, reaction of EC 1.14.15.5); Homo sapiens [Neunzig 2017]

Natural substrates and products:
- reduced enzyme activity occurs in hyponatremia and hyperkalemia due to an isolated aldosterone biosynthesis defect, the phenotype can be rescued by a fludrocortisone replacement therapy, overview; Homo sapiens [Sethupathi 2008]
- corticosterone + reduced adrenal ferredoxin + O2 -> 18-hydroxycorticosterone + oxidized adrenal ferredoxin + H2O; Homo sapiens [Nomoto 1997, Sethupathi 2008]
- corticosterone + reduced adrenal ferredoxin + O2 -> 18-hydroxycorticosterone + oxidized adrenal ferredoxin + H2O (reaction in the biosynthesis of aldosterone); Cavia porcellus, Bos taurus, Ovis aries [Raman 1966]

Substrates and products:
- corticosterone + reduced adrenal ferredoxin + O2 -> 18-hydroxycorticosterone + oxidized adrenal ferredoxin + H2O; Cavia porcellus, Bos taurus, Ovis aries [Raman 1966]

Cofactors:
- NADPH (activation, no activation by NADH, FAD, FMN, cytochrome c, GSH, dehydroascorbate, in vitro best stimulation by NADPH-regenerating system instead of exogenous NADPH); Cavia porcellus, Bos taurus, Ovis aries [Raman 1966]
- reduced adrenal ferredoxin; Cavia porcellus, Bos taurus, Ovis aries [Raman 1966]

Metals and ions:
- Ca2+ (increase of activity, Na+, K+ alone or together are ineffective); Cavia porcellus, Bos taurus, Ovis aries [Raman 1966]

Inhibitors (-):
- 1,2-Bis(3-pyridyl)-2-methyl-1-propanone (SU 4885); Bos taurus, Cavia porcellus, Ovis aries [Raman 1966]
- 18-hydroxycorticosterone (product inhibition); Bos taurus, Cavia porcellus, Ovis aries [Raman 1966]
- 3-(1,2, 3,4-Tetrahydr-1-oxo-2-naphthyl)pyridine (SU 9055); Bos taurus, Cavia porcellus, Ovis aries [Raman 1966]
- Co2+; Bos taurus, Cavia porcellus, Ovis aries [Raman 1966]
- Cu2+; Bos taurus, Cavia porcellus, Ovis aries [Raman 1966]
- diethyldithiocarbamate; Bos taurus, Cavia porcellus, Ovis aries [Raman 1966]
- Fe3+; Bos taurus, Cavia porcellus, Ovis aries [Raman 1966]
- Formamidine acetate; Bos taurus, Cavia porcellus, Ovis aries [Raman 1966]
- Hg2+; Bos taurus, Cavia porcellus, Ovis aries [Raman 1966]
- Mn2+; Bos taurus, Cavia porcellus, Ovis aries [Raman 1966]
- NEM (higher concentrations); Bos taurus, Cavia porcellus, Ovis aries [Raman 1966]
- p-chloromercuribenzoate; Bos taurus, Cavia porcellus, Ovis aries [Raman 1966]
- SU 10603 (less effective); Bos taurus, Cavia porcellus, Ovis aries [Raman 1966]
- Zn2+; Bos taurus, Cavia porcellus, Ovis aries [Raman 1966]

Localisation:
- mitochondrial crista; Cavia porcellus, Bos taurus, Ovis aries, Homo sapiens [Raman 1966, Nomoto 1997]
- mitochondrial membrane; Cavia porcellus, Bos taurus, Ovis aries, Homo sapiens [Raman 1966, Nomoto 1997]

Source tissue:
- adrenal cortex; Cavia porcellus, Bos taurus, Ovis aries [Raman 1966]
- blood; Homo sapiens [Nomoto 1997]

Variants:
- V386A (the combination of the V386A mutation with the variant CYP11B2 173Arg only slightly reduces the 18-hydroxylase and 18-oxidase activity, whereas the V386A mutation with the CYP11B2 173Lys variant almost abolishes the 18-hydroxylation and 18-oxidation. In both cases the 11-hydroxylase activity is not affected); Homo sapiens [Neunzig 2017]

pH optimum:
- 7.3 (assay at); Cavia porcellus, Bos taurus, Ovis aries [Raman 1966]

Temperature optimum:
- 37 °C (assay at); Cavia porcellus, Bos taurus, Ovis aries [Raman 1966]

Stability:
- lyophilization, mitochondria lose 90% activity; Cavia porcellus, Bos taurus, Ovis aries [Raman 1966]

Cloning:
- expression in COS7 cells; Homo sapiens [Nomoto 1997]
- expression in Escherichia coli; Homo sapiens [Neunzig 2017]

Names used:
- CYP11B2; Homo sapiens [Neunzig 2017]
- cytochrome P450 11B2; Homo sapiens [Neunzig 2017]

References:
[Raman 1966] Raman, P.B.; Sharma, D.C.; Dorfman, R.I. Studies on aldosterone biosynthesis in vitro (1966), Biochemistry, 5, 1795-1804.
[Nomoto 1997] Nomoto, S.; Massa, G.; Mitani, F.; Ishimura, Y.; Miyahara, K.; Toda, K.; Nagano, I; Yamashiro, T.; Ogoshi, S.; Fukata, J.I.; Onishi, S.; Hashimoto, K.; Doi, Y.; Imura, H.; Shizuta, Y. CMO I deficiency caused by a point mutation in exon 8 of the human CYP11B2 gene encoding steroid 18-hydroxylase (P450C18) (1997), Biochem. Biophys. Res. Commun., 234, 382-385.
[Sethupathi 2008] Sethupathi, V.; Vijayakumar, M.; Janakiraman, L.; Nammalwar, B.R. Congenital hypoaldosteronism (2008), Indian Pediatr., 45, 695-697.
[Neunzig 2017] Neunzig, J.; Khatri, Y.; Bernhardt, R. The impact of the clinical CYP11B2 mutation V386A strongly depends on the enzymes genetic background (2017), Endocr. J., 64, 457-461 .